# Growth factor: EGFR family
Organism: Homo sapiens
Source: ICELLNET v2

Ligand -> receptor pairs (+ joins subunits):
EGF -> ERBB2+ERBB4 (PMID 10214951)
BTC -> ERBB2+ERBB3 (PMID 9312020)
EGF -> ERBB2+ERBB3 (PMID 9312020)
AREG -> EGFR (PMID 2466334)
BTC -> EGFR (PMID 8144591)
EGF -> EGFR (PMID 8639530)
EREG -> EGFR (PMID 9419975)
DCN -> EGFR (PMID 9988678)
EFEMP1 -> EGFR (PMID 19804359)
MIF -> EGFR (PMID 26280537)
TGFA -> EGFR (PMID 27635238)
EPGN -> EGFR (PMID 28988771)
ANG -> EGFR (PMID 29606349)
HBEGF -> EGFR (PMID 12725245, 12097488, 12621152)
SPINK1 -> EGFR (PMID 21368222, 33916984)
TGFA -> ERBB2 (PMID 10918572)
HBEGF -> ERBB2 (PMID 12621152)
EFNB1 -> ERBB2 (PMID 22279592)
EGF -> ERBB3 (PMID 12093292)
L1CAM -> ERBB3 (PMID 22815787)
BTC -> ERBB3 (PMID 30249613)
BTC -> ERBB4 (PMID 8570211)
EREG -> ERBB4 (PMID 9419975)
TGFA -> ERBB4 (PMID 10918572)
DCN -> ERBB4 (PMID 10942781)
HBEGF -> ERBB4 (PMID 12621152)
L1CAM -> ERBB4 (PMID 22815787)

Ligand-side genes: ANG (Angiogenin); AREG (Amphiregulin); BTC (Probetacellulin); DCN (Decorin); EFEMP1 (EGF-containing fibulin-like extracellular matrix protein 1); EFNB1 (Ephrin-B1); EGF (Pro-epidermal growth factor); EPGN (Epigen); EREG (Proepiregulin); HBEGF (Proheparin-binding EGF-like growth factor); L1CAM (Neural cell adhesion molecule L1); MIF (Macrophage migration inhibitory factor); SPINK1 (Serine protease inhibitor Kazal-type 1); TGFA (Protransforming growth factor alpha)
Receptor genes: EGFR (Epidermal growth factor receptor); ERBB2 (Receptor tyrosine-protein kinase erbB-2); ERBB3 (Receptor tyrosine-protein kinase erbB-3); ERBB4 (Receptor tyrosine-protein kinase erbB-4)